A drug group

This drug group is Coumermycin.
KEGG drug group DG01443

[Members]
- D02333  Coumermycin (USAN)
- D03599  Coumermycin sodium (USAN)
